Regulated entity: BIRC7
Type: protein
Organism: Homo sapiens
Identifier: Q96CA5
Protein name: Baculoviral IAP repeat-containing protein 7

Curated causal relations that act on it:
Ub:E2 (complex: E2 conjugating enzyme, Ubiquitin) up-regulates the activity of BIRC7 by ubiquitination.
  Evidence (PMID 34199813; Homo sapiens): The ubiquitination process is mediated sequentially by three classes of enzymes consisting of a Ub-activating enzyme E1, a Ub-conjugating enzyme E2, and a Ub ligase E3. Ub is first activated by E1 in an adenosine 5′-triphosphate (ATP)-dependent manner t